Candidate Homo sapiens genes, from OCR of the figure and alias matching: PC, LPA, LPP, GAA, RHOA, RHO

Caption: G protein-coupled receptors (GPCR) trigger dissociation of Gα and Gβγ heterotrimeric G proteins upon agonist stimulation. Uncoupled heterotrimer subunits elicit signaling cascades through downstream effector proteins. Many of these pathways elicit functional responses through signaling to PLD in multiple ways (). In the canonical pathway, upon agonist stimulation, GTP-Gαq stimulates PLCβ hydrolysis of PI(4,5)P2, producing DAG and IP3 (see excellent reviews by Rhee 2001 on PLC subtype activation, Hubbard and Hepler 2006 for review on Gq family, and Harden review in this issue). IP3 triggers calcium release from the ER, and this coupled with DAG synergistically activates PKCα, which in turn bimodally activates PLD (discussed in section 10.3.4.2). Litosch and colleagues recently showed that this PLCβ signaling is potentiated by PLD-produced PA., Dissociated Gβγ also activates PLCβ, to indirectly activate PLD in a PKC-dependent manner. Additionally, Preninger et al. demonstrated that the Gβγ subunit of the heterotrimer can directly inhibit PLD activity via interactions through the PLD catalytic domain. Gβγ interaction disrupts both basal and Arf-stimulated activity., As illustrated in , levels of PLD activation are intricately titrated in response to specific agonist-mediated or intracellular circumstances.
Paper: Phospholipase D - enzymology, functionality, and chemical modulation. Paige E. Selvy, et al. Chem Rev. ;111(10):6064-6119. PMC3233269, F9
Pathway figure: G protein-coupled receptors (GPCR) trigger dissociation of GA and GBG heterotrimeric G proteins upon agonist stimulation
